Pathway figure: Epidemiology and Molecular Biology of HPV Variants in Cervical Cancer: The State of the Art in Mexico
Paper: Epidemiology and Molecular Biology of HPV Variants in Cervical Cancer: The State of the Art in Mexico. J. Omar Muñoz-Bello, et al. Int J Mol Sci. 2022 Aug;23(15):8566. PMC9368912, F2
Candidate Homo sapiens genes, from OCR of the figure and alias matching: MINCR, PTEN, CTNNB1, CCND1, AXIN2

Caption: Functional analysis of HPV E6 variants. (a) Gene expression profiles of HPV-16 and -18 E6 variants expressing cells. HPV-16 E6 E-P regulates the expression of 266 genes, while the other E6 variants together induced 436 genes, mainly involved in cell signaling, transcription, and adhesion. Furthermore, E6 AsAi and Af from HPV-18 induce the expression of 1945 genes and 2236 genes, respectively, affecting different cellular processes. (b) E6 AA-c increases the expression of MINCR, a competitive endogenous RNA of miR-28-5p, preventing the degradation of RAP1B transcript. (c) HPV-18 E6 AsAi and E variants exhibit different E6 splicing patterns, being E6 full-length the most prevalent isoform, in contrast E6 Af showed a higher proportion of the small-spliced isoform E6*I, impacting p53 and p14ARF protein levels. (d) HPV-18 E6 Af variant induces higher TCF-4 transcriptional activity than E6 AsAi. Both variants bind to TCF-4/β-catenin and induce Cyclin D1 and Axin2 expression. (e) HPV-18 E6 AsAi and E variants promote overactivation of the PI3K/AKT pathway compared to E6 Af, differentially impacting proliferation. When indicated, up arrows mean augmented levels, where enlarged arrows refer to higher levels than the short arrows. Down arrows indicate decreased levels. Figure created in BioRender.
